Ortholog: TolB protein
KEGG ortholog K03641
Symbol: tolB

[Functional classification]
KEGG Orthology (KO) > Brite Hierarchies > Protein families: signaling and cellular processes > Transporters
Transporters > Other transporters > Electrochemical potential-driven transporters

[Genes in model organisms]
Escherichia coli K-12 MG1655: tolB
Pseudomonas aeruginosa PAO1: tolB

[Cross-references]
COG: COG0823
TC: 2.C.1.2

[References]
Rigal A et al. The TolB protein interacts with the porins of Escherichia coli. J Bacteriol 179:7274-9 (1997) PMID:9393690
